Organism: Homo sapiens

Receptors in cell-cell communication lists:
- PTPRG (Receptor-type tyrosine-protein phosphatase gamma): listed by MetaLinksDB; metabolite binding; score 566
- PTPRZ1 (Receptor-type tyrosine-protein phosphatase zeta): listed by MetaLinksDB; metabolite binding; score 517

Ligand: D-Malic acid